Target: CSRNP2
Organism: Homo sapiens
Identifier: Q9H175
Protein name: Cysteine/serine-rich nuclear protein 2

Regulation collected from pathway and interaction resources:
1. AR (Androgen receptor) regulates transcription of CSRNP2 [HTRIdb; PMID 20610535]
2. Binding partners, no direction known: PPP1CA [HINT, HPRD, HuRI, IntAct, Lit-BM-17, SPIKE; PMID 19389623, 33961781, 15231748, 25416956, 32296183, 26186194, 16189514]; PPP1CB [HuRI, IntAct; PMID 25416956, 32296183]; PPP1CC [HINT, HuRI, IntAct; PMID 33961781, 25416956, 29892012, 32296183]

Intercellular roles and location: intracellular